Reactions and enzymes of one metabolic pathway
- no enzyme assigned; choline oxidase (EC 1.1.3.17): choline + O2 = betaine aldehyde + H2O2
   note: first step of two-step reaction (see R08212, R01022+R08211)   subsequently R08211; A flavoprotein (FAD). Also oxidizes betaine aldehyde to betaine.; natural substrates
   ids: KEGG R01022; MetaCyc CHOLINE-OXIDASE-RXN; SABIO-RK 1311; BRENDA BR36735
- no enzyme assigned; choline oxidase (EC 1.1.3.17); choline dehydrogenase (EC 1.1.99.1) [Homo sapiens CHDH; Mus musculus Chdh; Escherichia coli K-12 betA]: betaine aldehyde + O2 + H2O = betaine + H2O2
   note: second step of two-step reaction (see R08212, R01022+R08211)   following after R01022; A flavoprotein (FAD). Also oxidizes choline to betaine aldehyde.; natural substrates
   ids: KEGG R08211; MetaCyc CHOLINE-OXIDASEII-RXN; SABIO-RK 7263; BRENDA BR48842
Gene names in square brackets are Swiss-Prot proteins with that EC number.

Pathway: choline degradation II (MetaCyc pathway; reactions matched in BKMS-react)